L-tyrosine biosynthesis in Escherichia coli (strain K12)

Class: Amino-acid biosynthesis

Sub-pathway: (4-hydroxyphenyl)pyruvate from prephenate (NAD(+) route)
Step 1 of 1: T-protein, gene tyrA (b2600), UniProt P07023, EC 5.4.99.5, 1.3.1.12
  chorismate = prephenate [RHEA:13897]
  prephenate + NAD(+) = 3-(4-hydroxyphenyl)pyruvate + CO2 + NADH [RHEA:13869]
  Location: Cytoplasm

Sub-pathway: L-tyrosine from (4-hydroxyphenyl)pyruvate
Step 1 of 1: Aromatic-amino-acid aminotransferase, gene tyrB (b4054), UniProt P04693, EC 2.6.1.57, 2.6.1.107
  an aromatic L-alpha-amino acid + 2-oxoglutarate = an aromatic oxo-acid + L-glutamate [RHEA:17533] PMID:19731276
  (3S)-3-methyl-L-phenylalanine + 2-oxoglutarate = (3S)-2-oxo-3-phenylbutanoate + L-glutamate [RHEA:39911] PMID:19731276
  Cofactors: pyridoxal 5'-phosphate
  Location: Cytoplasm
